Caption: Most of the proteins and amino acids that were quantified by proteomics, immunoblotting and physiological experiments were integrated as blue histograms (CMS line) and red histograms (maintainer line) in the pathway. The protein names are indicated in bold type. As shown in this figure, from the tapetal layer stage on, the amino acid synthesis pathway is severely impeded in the CMS line.
Paper: Involvement of a universal amino acid synthesis impediment in cytoplasmic male sterility in pepper. Xianping Fang, et al. Sci Rep. 2016;6:23357. PMC4796900, Figure 7
Pathway figure: Involvement of a universal amino acid synthesis impediment in cytoplasmic male sterility in pepper
